Antiviral applications of circRNA-based RNA therapies
Roles and Applications of Circular RNA in Virus Infection. Fang Gou, et al. Int J Mol Sci. 2025 Oct;26(19). PMC12524399, F4

Antiviral applications of circRNA-based RNA therapies. (a) CircRNAs as biomarkers for disease diagnosis. (b) CircRNAs as antiviral treatment targets. (c) CircRNA vaccines. (d) CircRNAs in gene editing therapy. (e) CircRNAs as tools for protein encoding. (f) CircRNAs in CAR-T-cell therapy. Black Arrow represents the formation process and action pathway. Black Solid Arrow with a Bar indicates inhibition
